Arabidopsis thaliana: enzymatic reactions outside pathways, EC 1.5

Source: AraCyc

Reactions:
- a 5-methyltetrahydrofolate + NAD(P)+ <=> a 5,10-methylenetetrahydrofolate + NAD(P)H + H+ (EC 1.5.1.20; 1.5.1.20-RXN)
   enzyme: 5,10-methylenetetrahydrofolate reductase, encoded by AT2G44160.1
- 2 trans-4-hydroxy-L-proline + dioxygen => 2 H+ + 2 (3R,5S)-3-hydroxy-1-pyrroline-5-carboxylate + 2 H2O (EC 1.5.99; HYDROXYPRODEHYDROG-RXN)
   enzyme: proline dehydrogenase, encoded by AT3G30775; evidence: PMID 8776899. Note: The gene expression was repressed under dehydrated conditions, whereas induced after the plant was rehydrated.
- dioxygen + H2O + sarcosine => glycine + formaldehyde + hydrogen peroxide (EC 1.5.3.1; SARCOX-RXN)
   enzyme: sarcosine oxidase, encoded by AT2G24580
- N1-acetylspermine + dioxygen + H2O => spermidine + 3-acetamidopropanal + hydrogen peroxide (EC 1.5.3.17; RXN-12090)
   enzyme: non-specific polyamine oxidase, encoded by AT4G29720, AT2G43020
   enzyme: Polyamine oxidase 3, encoded by PAO3 (AT3G59050); evidence: PMID 18583528. Note: The cDNA of Arabidopsis PAO3 was expressed in E. coli and purified. PAO3 is an FAD-containing polyamine oxidase (PAO). PAO3 oxidizes spermine and spermidine, but not putrescine. The substrate specificity was determined for the purified enzyme. It showed the following substrate preferences in vitro: spermidine > spermine > N1-acetylspermidine > N1-acetylspermine. The corresponding Kcat/Km for each substrate was determined as 6.12, 0.31, 0.042 and 0.01, respectively. Well-known PAO inhibitors guazatine and aminoguanidine were shown to inhibit the enzyme activity, with a Ki of 0.028 uM and 1.08 uM, respectively. Putrescine was also inhibitory, with a Ki of 61.5 uM.
   enzyme: Probable polyamine oxidase 4, encoded by PAO4 (AT1G65840); evidence: PMID 18703589. Note: The cDNA of Arabidopsis PAO4 was expressed in E. coli and purified. AtPAO4 is a flavoprotein. The recombinant enzyme was shown to specifically convert spermine to spermidine. No enzyme activity was detected with spermidine, putrescine, or N1-acetylspermine. AtPAO4 is the major PAO (polyamine oxidase) isoform expressed in Arabidopsis roots.
   enzyme: Polyamine oxidase 1, encoded by PAO1 (AT5G13700); evidence: PMID 16778015. Note: spermine oxidase (PAO) is a flavin adenine dinucleotide-dependent enzyme involved in polyamine catabolism. A database search within the Arabidopsis genome sequence showed the presence of a gene (PAO1) encoding a putative PAO with 45% amino acid sequence identity with the maize gene MPAO. The PAO1 cDNA was isolated and expressed in Escherichia coli. The recombinant protein was purified and was shown to be a flavoprotein able to oxidize spermine, norspermine, and N1-acetylspermine [PMID 16778015] The enzyme has a substrate oxidation mode similar to that of animal SMOX-encoded PAOs (which produce 3-aminopropanal) and different from currently characterized plant polyamine oxidases, which produce propane-1,3-diamine (see polyamine oxidase (propane-1,3-diamine forming)).
- reduced riboflavin + NADP+ <=> 2 H+ + riboflavin + NADPH (EC 1.5.1.30; NADPH-DEHYDROGENASE-FLAVIN-RXN)
   enzyme: flavin reductase (NADPH), encoded by AT3G02280, AT3G24710
- a ubiquinone + a reduced electron-transfer flavoprotein [in] => an ubiquinol + an oxidized electron-transfer flavoprotein [in] + H+ [in] (EC 1.5.5.1; RXN66-550)
   enzyme: electron-transferring-flavoprotein dehydrogenase, encoded by AT2G43400
- N6-dimethylallyladenine + an oxidized electron acceptor + H2O => 3-methylbut-2-enal + a reduced electron acceptor + adenine (EC 1.5.99.12; 1.5.99.12-RXN)
   enzyme: cytokinin dehydrogenase, encoded by AT5G21482
   enzyme: Cytokinin dehydrogenase 6, encoded by CKX6 (AT3G63440)
   enzyme: Cytokinin dehydrogenase 5, encoded by AT1G75450
   enzyme: cytokinin oxidase, encoded by CKX1 (AT2G41510)
   enzyme: Cytokinin dehydrogenase 4, encoded by CKX4 (AT4G29740); evidence: PMID 11154345. Note: The substrate specificity of this enzyme has only been demonstrated using zeatin. It is however likely that it can catalyse the oxidation reaction using a wider range of substrates.
   enzyme: Cytokinin dehydrogenase 2, encoded by CKX2 (AT2G19500); evidence: PMID 1154345. Note: The substrate specificity of this enzyme has only been demonstrated using zeatin. It is however likely that it can catalyse the oxidation of other cytokinins.
   enzyme: Cytokinin dehydrogenase 3, encoded by CKX3 (AT5G56970). Note: The substrate specificity of this enzyme has only been demonstrated using zeatin. It is however likely that it can catalyse the oxidation of other cytokinins.
- L-saccharopine + H2O + NAD+ => 2-oxoglutarate + L-lysine + NADH + H+ (EC 1.5.1.7; 1.5.1.7-RXN)
   enzyme: lysine-ketoglutarate reductase, encoded by AT4G33150
- dioxygen + H2O + N1-acetylspermine => 3-aminopropanal + N1-acetylspermidine + hydrogen peroxide (EC 1.5.3.16; POLYAMINE-OXIDASE-RXN)
   enzyme: polyamine oxidase, encoded by PAO3 (AT3G59050); evidence: PMID 18583528. Note: The cDNA of Arabidopsis PAO3 was expressed in E. coli and purified. PAO3 is an FAD-containing polyamine oxidase (PAO). PAO3 oxidizes spermine and spermidine, but not putrescine. The substrate specificity was determined for the purified enzyme. It showed the following substrate preferences in vitro: spermidine > spermine > N1-acetylspermidine > N1-acetylspermine. The corresponding Kcat/Km for each substrate was determined as 6.12, 0.31, 0.042 and 0.01, respectively. Well-known PAO inhibitors guazatine and aminoguanidine were shown to inhibit the enzyme activity, with a Ki of 0.028 uM and 1.08 uM, respectively. Putrescine was also inhibitory, with a Ki of 61.5 uM.
   enzyme: N1-acetylspermine oxidase, encoded by PAO1 (AT5G13700); evidence: PMID 16778015. Note: spermine oxidase (PAO) is a flavin adenine dinucleotide-dependent enzyme involved in polyamine catabolism. A database search within the Arabidopsis genome sequence showed the presence of a gene (PAO1) encoding a putative PAO with 45% amino acid sequence identity with the maize gene MPAO. The PAO1 cDNA was isolated and expressed in Escherichia coli. The recombinant protein was purified and was shown to be a flavoprotein able to oxidize spermine, norspermine, and N1-acetylspermine [PMID 16778015] The enzyme has a substrate oxidation mode similar to that of animal SMOX-encoded PAOs (which produce 3-aminopropanal) and different from currently characterized plant polyamine oxidases, which produce propane-1,3-diamine (see polyamine oxidase (propane-1,3-diamine forming)).
   enzyme: polyamine oxidase, encoded by PAO1 (AT5G13700); evidence: PMID 16778015. Note: spermine oxidase (PAO) is a flavin adenine dinucleotide-dependent enzyme involved in polyamine catabolism. A database search within the Arabidopsis genome sequence showed the presence of a gene (PAO1) encoding a putative PAO with 45% amino acid sequence identity with the maize gene MPAO. The PAO1 cDNA was isolated and expressed in Escherichia coli. The recombinant protein was purified and was shown to be a flavoprotein able to oxidize spermine, norspermine, and N1-acetylspermine [PMID 16778015] The enzyme has a substrate oxidation mode similar to that of animal SMOX-encoded PAOs (which produce 3-aminopropanal) and different from currently characterized plant polyamine oxidases, which produce propane-1,3-diamine (see polyamine oxidase (propane-1,3-diamine forming)).
- H+ + L-glutamate + (S)-2-amino-6-oxohexanoate + NADPH => L-saccharopine + NADP+ + H2O (EC 1.5.1.10; RXN3O-127)
   enzyme: Alpha-aminoadipic semialdehyde synthase, encoded by AT4G33150
- L-proline + an oxidized electron acceptor <=> (S)-1-pyrroline-5-carboxylate + a reduced electron acceptor (EC 1.5.99.8; RXN-7181)
   enzyme: proline dehydrogenase, encoded by AT3G30775; evidence: PMID 8776899. Note: The gene expression was repressed under dehydrated conditions, whereas induced after the plant was rehydrated.
- (S)-1-pyrroline-5-carboxylate + NAD(P)+ + H2O <=> L-glutamate + NAD(P)H + H+ (EC 1.5.1.12; RXN-7183)
   enzyme: 1-pyrroline-5-carboxylate dehydrogenase, encoded by AT5G62530; located in mitochondrion; evidence: PMID 11532180, 15548746
- norspermine + dioxygen + H2O => norspermidine + 3-aminopropanal + hydrogen peroxide (EC 1.5.3.16; RXN-10464)
   enzyme: norspermine oxidase, encoded by PAO1 (AT5G13700); evidence: PMID 16778015. Note: spermine oxidase (PAO) is a flavin adenine dinucleotide-dependent enzyme involved in polyamine catabolism. A database search within the Arabidopsis genome sequence showed the presence of a gene (PAO1) encoding a putative PAO with 45% amino acid sequence identity with the maize gene MPAO. The PAO1 cDNA was isolated and expressed in Escherichia coli. The recombinant protein was purified and was shown to be a flavoprotein able to oxidize spermine, norspermine, and N1-acetylspermine [PMID 16778015] The enzyme has a substrate oxidation mode similar to that of animal SMOX-encoded PAOs (which produce 3-aminopropanal) and different from currently characterized plant polyamine oxidases, which produce propane-1,3-diamine (see polyamine oxidase (propane-1,3-diamine forming)).
